# albendazole monooxygenase (sulfoxide-forming)
EC 1.14.14.73
Class: Oxidoreductases > Acting on paired donors, with incorporation or reduction of molecular oxygen > With reduced flavin or flavoprotein as one donor, and incorporation of one atom of oxygen into the other donor
Systematic name: albendazole,[reduced NADPH---hemoprotein reductase]:oxygen oxidoreductase (sulfoxide-forming)
Also called: albendazole sulfoxidase (ambiguous); albendazole hydroxylase (ambiguous); CYP3A4 (gene name); CYP2J2 (gene name); CYP1A2 (gene name)

Reaction
- (1) albendazole + [reduced NADPH---hemoprotein reductase] + O2 = albendazole S-oxide + [oxidized NADPH---hemoprotein reductase] + H2O
- (2) fenbendazole + [reduced NADPH---hemoprotein reductase] + O2 = fenbendazole S-oxide + [oxidized NADPH---hemoprotein reductase] + H2O

Reactions in KEGG
- Albendazole + [Reduced NADPH---hemoprotein reductase] + Oxygen <=> Albendazole S-oxide + [Oxidized NADPH---hemoprotein reductase] + H2O (R12068)
- Fenbendazole + [Reduced NADPH---hemoprotein reductase] + Oxygen <=> Fenbendazole S-oxide + [Oxidized NADPH---hemoprotein reductase] + H2O (R12069)

Substrates
- albendazole; [reduced NADPH---hemoprotein reductase]; O2; fenbendazole

Products
- albendazole S-oxide; [oxidized NADPH---hemoprotein reductase]; H2O; fenbendazole S-oxide

Comment
- This is one of the activities carried out by some microsomal cytochrome P-450 monooxygenases. A similar conversion is also carried out by a different microsomal enzyme (EC 1.14.13.32, albendazole monooxygenase (flavin-containing)), but it is estimated that cytochrome P-450s are responsible for 70% of the activity.

Orthologs
- cytochrome P450 family 3 subfamily A4 (CYP3A4, K17689): human CYP3A4
- cytochrome P450 family 2 subfamily J (CYP2J, K07418): human CYP2J2

History
- EC 1.14.14.73 created 2018

References
- Moroni P et al. Chiral sulfoxidation of albendazole by the flavin adenine dinucleotide-containing and cytochrome P450-dependent monooxygenases from rat liver microsomes. Drug Metab Dispos 23:160-5 (1995) PMID:7736906
- Rawden HC et al. Relative contribution of cytochromes P-450 and flavin-containing monoxygenases to the metabolism of albendazole by human liver microsomes. Br J Clin Pharmacol 49:313-22 (2000) PMID:10759686
- Asteinza J et al. Induction of cytochrome P450 enzymes by albendazole treatment in the rat. Environ Toxicol Pharmacol 9:31-37 (2000) PMID:11137466
- Lee CA et al. Identification of novel substrates for human cytochrome P450 2J2. Drug Metab Dispos 38:347-56 (2010) PMID:19923256
- Wu Z et al. CYP2J2 and CYP2C19 are the major enzymes responsible for metabolism of albendazole and fenbendazole in human liver microsomes and recombinant P450 assay systems. Antimicrob Agents Chemother 57:5448-56 (2013) PMID:23959307
